MNXR174676: Mg2+-ATPase

Reaction: H(+) [side 1] + ADP [side 1] + dipalmitoyl-L-1-phosphatidyl-inositol [side 2] + phosphate [side 1] = ATP [side 1] + dipalmitoyl-L-1-phosphatidyl-inositol [side 1] + H2O [side 1]
Mass and charge balanced. Transport between compartments.
EC numbers: 3.6.3.1 (Transferred entry: 7.6.2.1)

The same reaction in each source database:
- ModelSEED rxn18350 (Mg2+-ATPase; 3.6.3.1-RXN.ce.metaexp.CPD66-45_CPD66-45; ATP phosphohydrolase (phospholipid-flipping); aminophospholipid-transporting ATPase; flippase; phospholipid-translocating ATPase): H2O [inside] + ATP [inside] + dipalmitoyl-L-1-phosphatidyl-inositol [inside] = ADP [inside] + Phosphate [inside] + H+ [inside] + dipalmitoyl-L-1-phosphatidyl-inositol [outside]
